# NFKB

Organism: Homo sapiens

## Subunits
Nuclear factor NF-kappa-B p105 subunit (NFKB1, UniProt P19838). NF-kappa-B is a pleiotropic transcription factor present in almost all cell types and is the endpoint of a series of signal transduction events that are initiated by a vast array of stimuli related to many biological processes such as inflammation, immunity, differentiation, cell growth, tumorigenesis and apoptosis. NF-kappa-B is a homo- or heterodimeric complex formed by the Rel-like domain-containing proteins RELA/p65, RELB, NFKB1/p105, NFKB1/p50, REL and NFKB2/p52 and the heterodimeric p65-p50 complex appears to be most abundant one. The dimers bind at kappa-B sites in the DNA of their target genes and the individual dimers have distinct preferences for different kappa-B sites that they can bind with distinguishable affinity and specificity. Different dimer combinations act as transcriptional activators or repressors, respectively. NF-kappa-B is controlled by various mechanisms of post-translational modification and subcellular compartmentalization as well as by interactions with other cofactors or corepressors. NF-kappa-B complexes are held in the cytoplasm in an inactive state complexed with members of the NF-kappa-B inhibitor (I-kappa-B) family. In a conventional activation pathway, I-kappa-B is phosphorylated by I-kappa-B kinases (IKKs) in response to different activators, subsequently degraded thus liberating the active NF-kappa-B complex which translocates to the nucleus. NF-kappa-B heterodimeric p65-p50 and RelB-p50 complexes are transcriptional activators. The NF-kappa-B p50-p50 homodimer is a transcriptional repressor, but can act as a transcriptional activator when associated with BCL3. NFKB1 appears to have dual functions such as cytoplasmic retention of attached NF-kappa-B proteins by p105 and generation of p50 by a cotranslational processing. The proteasome-mediated process ensures the production of both p50 and p105 and preserves their independent function, although processing of NFKB1/p105 also appears to occur post-translationally. p50 binds to the kappa-B consensus sequence 5'-GGRNNYYCC-3', located in the enhancer region of genes involved in immune response and acute phase reactions. In a complex with MAP3K8, NFKB1/p105 represses MAP3K8-induced MAPK signaling; active MAP3K8 is released by proteasome-dependent degradation of NFKB1/p105.
NF-kappa-B inhibitor alpha (NFKBIA, UniProt P25963)

## Regulation
I-kappa-B kinase (IKK) complex activates (+) NFKB
NFKB activates (+) NF-κB
NFKB activates (+) NF-kappa-B inhibitor alpha
PI3K activates (+) NFKB